Caption: (A) Schematic representation of the oxidation of 2-Cys Prx by H2O2 and potential oxidation and activation of target proteins by Prx*. H2O2 oxidises the peroxidatic cysteine free thiol of Prx to sulphenic acid. A condensation reaction occurs between CP and CR of different Prx molecules to form disulphide bridges leading to the formation of Prx homodimers (a). Oxidised Prx in the sulphenic form can also be further oxidised by excess H2O2 leading to the formation of sulphinic or sulphonic acids, a process termed hyperoxidation (b). Oxidised Prx in the dimeric form can be reduced back to the monomer by thioredoxins (Trx) (indicated in dark grey) which become oxidised and subsequently recycled back to the reduced form by thioredoxin reductases (TrxR) with oxidation of NADPH (c). Oxidised Prx in the dimeric form can alternatively interact with reduced Cys in target proteins (indicated in blue) forming mixed dimers as part of a redox signalling pathway. In this latter process the oxidising equivalent is transferred to the target protein, potentially leading to activation of downstream pathways. The Prx is itself reduced, and reverts to the monomeric form (d).(B) Example of a non-reducing Western blot used to identify the Prx monomers and dimers showing the 2 forms of Prx3 identified using this technique.*Note, the schematic illustrates oxidation of Prx as observed using non-reducing gels for detection since oligomeric Prx decamers/dodecamers are not seen using this method. (For interpretation of the references to colour in this figure legend, the reader is referred to the Web version of this article.)
Paper: 2-Cys peroxiredoxin oxidation in response to hydrogen peroxide and contractile activity in skeletal muscle: A novel insight into exercise-induced redox signalling?. Clare Stretton, et al. Free Radic Biol Med. 2020 Nov 20;160:199-207. PMC7718083, F1
Pathway figure: Schematic representation of the oxidation of 2-Cys Prx by H2O2 and potential oxidation and activation of target proteins by Prx*
